microRNA: mmu-miR-679-5p
Species: Mus musculus
Database: miRTarBase
Content: experimentally tested microRNA to target interactions; genes are those of the organism named

Weak evidence from HITS-CLIP, PMID 21258322 (6):
- Clmn (calmin)
- Hemk2 (HemK methyltransferase 2, ETF1 glutamine and histone H4 lysine)
- Il10rb (interleukin 10 receptor, beta)
- N4bp2l2 (NEDD4 binding protein 2-like 2)
- Slc12a8 (solute carrier family 12 (potassium/chloride transporters), member 8)
- Tyr (tyrosinase)

Weak evidence from HITS-CLIP, PMID 23597149 (1):
Urb2

Weak evidence from HITS-CLIP, PMID 25083871 (5):
Asap3 Pdxk Rai1 Terf2ip Xiap
